GDP-4-dehydro-6-deoxy-D-mannose reductase
EC 1.1.1.281
Class: Oxidoreductases > Acting on the CH-OH group of donors > With NAD+ or NADP+ as acceptor
Systematic name: GDP-alpha-D-rhamnose:NAD(P)+ 4-oxidoreductase
Also called: GDP-4-keto-6-deoxy-D-mannose reductase [ambiguous]; GDP-6-deoxy-D-lyxo-4-hexulose reductase; Rmd; GDP-6-deoxy-D-mannose:NAD(P)+ 4-oxidoreductase (D-rhamnose-forming); GDP-6-deoxy-alpha-D-mannose:NAD(P)+ 4-oxidoreductase (D-rhamnose-forming)

## Reaction
GDP-alpha-D-rhamnose + NAD(P)+ = GDP-4-dehydro-alpha-D-rhamnose + NAD(P)H + H+

## Reactions in KEGG
GDP-6-deoxy-D-mannose + NAD+ <=> GDP-4-dehydro-6-deoxy-D-mannose + NADH + H+ (R03397)
GDP-6-deoxy-D-mannose + NADP+ <=> GDP-4-dehydro-6-deoxy-D-mannose + NADPH + H+ (R03399)

## Substrates
GDP-alpha-D-rhamnose; NAD+; NADP+

## Products
GDP-4-dehydro-alpha-D-rhamnose; NADH; NADPH; H+

## Pathways
Fructose and mannose metabolism (map00051)
O-Antigen nucleotide sugar biosynthesis (map00541)
Metabolic pathways (map01100)

## Comment
This enzyme differs from EC 1.1.1.187, GDP-4-dehydro-D-rhamnose reductase, in that the only product formed is GDP-alpha-D-rhamnose. D-Rhamnose is a constituent of lipopolysaccharides of Gram-negative plant and human pathogenic bacteria.

## Orthologs
GDP-4-dehydro-6-deoxy-D-mannose reductase (rmd, K15856)

## History
EC 1.1.1.281 created 2004

## References
Kneidinger B et al. Identification of two GDP-6-deoxy-D-lyxo-4-hexulose reductases synthesizing GDP-D-rhamnose in Aneurinibacillus thermoaerophilus L420-91T. J Biol Chem 276:5577-83 (2001) PMID:11096116
Maki M et al. Functional expression of Pseudomonas aeruginosa GDP-4-keto-6-deoxy-D-mannose reductase which synthesizes GDP-rhamnose. Eur J Biochem 269:593-601 (2002) PMID:11856318
